MROH8
Organism: Homo sapiens
Identifier: Q9H579
Protein name: Protein MROH8

Regulation collected from pathway and interaction resources:
1. E2F4 (Transcription factor E2F4) regulates transcription of MROH8 [HTRIdb; PMID 17531812]

Intercellular roles and location: intracellular